Pathway figure: Mulberry SPL Gene Family and the Response of MnSPL7 to Silkworm Herbivory through Activating the Transcription of MnTT2L2 in the Catechin Biosynthesis Pathway
Paper: The Mulberry SPL Gene Family and the Response of MnSPL7 to Silkworm Herbivory through Activating the Transcription of MnTT2L2 in the Catechin Biosynthesis Pathway. Hongshun Li, et al. Int J Mol Sci. 2022 Feb;23(3):1141. PMC8835075, F8

Caption: The expression profiles of genes involved in the mulberry flavonoid synthesis pathway after silkworm herbivory treatment. (a) The expression profiles of genes involved in the Chuansang flavonoid synthesis pathway. (b) The expression trend of TT2L2 and LAR in Chuansang. (c) The expression pattern of genes involved in the Guisangyou 62 flavonoid synthesis pathway.
